activated protein C (thrombin-activated peptidase)
EC 3.4.21.69
Class: Hydrolases > Acting on peptide bonds (peptidases) > Serine endopeptidases
Also called: blood-coagulation factor XIVa; activated blood coagulation factor XIV; activated protein C; autoprothrombin II-A; protein Ca; APC; GSAPC; protein C (activated)

[Reaction]
  Degradation of blood coagulation factors Va and VIIIa

[Comment]
  A peptidase of family S1 (trypsin family), one of the gamma-carboxyglutamic acid-containing coagulation factors. The enzyme plays an important role in regulating anticoagulation, inflammation, and cell death by proteolytically inactivating the blood coagulation factors factor Va and factor VIIIa. Formed from protein C, the proenzyme that circulates in plasma, by the action of a complex of thrombin with thrombomodulin. Protein C can also be activated by serine endopeptidases present in several snake venoms.

[Orthologs]
  protein C (activated) (PROC, K01344): human PROC

[History]
  EC 3.4.21.69 created 1992, modified 2025

[References]
  Esmon CT. The regulation of natural anticoagulant pathways. Science 235:1348-52 (1987) PMID:3029867
  Esmon CT. The roles of protein C and thrombomodulin in the regulation of blood coagulation. J Biol Chem 264:4743-6 (1989) PMID:2538457
